Urea Degradation

ModelSEED biochemistry holds 3 reactions in this class.

Broader classes: Allantoin Degradation; Amine and Polyamine Degradation; Degradation/Utilization/Assimilation

Pathways whose reactions all fall in this class (2):
- urea degradation I (2 reactions)
- urea degradation II (1 reactions)